An enzyme

Reaction:
acetyl-CoA + a malonyl-[acyl-carrier protein] = an acetoacetyl-[acyl-carrier protein] + CoA + CO2

Reactions in KEGG:
Acetyl-CoA + Malonyl-[acyl-carrier protein] <=> Acetoacetyl-[acp] + CoA + CO2 (R10707)

Substrates:
acetyl-CoA; malonyl-[acyl-carrier protein]

Products:
acetoacetyl-[acyl-carrier protein]; CoA; CO2

Pathways:
Fatty acid biosynthesis (map00061)
Metabolic pathways (map01100)

Name of this enzyme: beta-ketoacyl-[acyl-carrier-protein] synthase III
EC 2.3.1.180
Class: Transferases > Acyltransferases > Transferring groups other than aminoacyl groups
Systematic name: acetyl-CoA:malonyl-[acyl-carrier protein] C-acyltransferase
Also called: 3-oxoacyl:ACP synthase III; 3-ketoacyl-acyl carrier protein synthase III; KASIII; KAS III; FabH; beta-ketoacyl-acyl carrier protein synthase III; beta-ketoacyl-ACP synthase III; beta-ketoacyl (acyl carrier protein) synthase III; acetyl-CoA:malonyl-[acyl-carrier-protein] C-acyltransferase

Comment:
The enzyme is responsible for initiating straight-chain fatty acid biosynthesis by the dissociated (or type II) fatty-acid biosynthesis system that occurs in plants and bacteria. In contrast to EC 2.3.1.41, beta-ketoacyl-[acyl-carrier-protein] synthase I, and EC 2.3.1.179, beta-ketoacyl-[acyl-carrier-protein] synthase II, this enzyme specifically uses short-chain acyl-CoA thioesters (preferably acetyl-CoA) rather than acyl-[acp] as its substrate [1]. The enzyme can also catalyse the reaction of EC 2.3.1.38, [acyl-carrier-protein] S-acetyltransferase, but to a much lesser extent [1]. The enzymes from some organisms (e.g. the Gram-positive bacterium Streptococcus pneumoniae) can accept branched-chain acyl-CoAs in addition to acetyl-CoA [5] (cf. EC 2.3.1.300, branched-chain beta-ketoacyl-[acyl-carrier-protein] synthase).

Orthologs:
3-oxoacyl-[acyl-carrier-protein] synthase III (fabH, K00648): Arabidopsis KAS_III; E. coli fabH
acetoacetyl-[acyl-carrier protein] synthase (fabY, K18473)

History:
EC 2.3.1.180 created 2006, modified 2021

References:
Tsay JT et al. Isolation and characterization of the beta-ketoacyl-acyl carrier protein synthase III gene (fabH) from Escherichia coli K-12. J Biol Chem 267:6807-14 (1992) PMID:1551888
Cronan JE Jr and Rock CO. Biosynthesis of membrane lipids. In: Neidhardt FC (ed). Escherichia coli and Salmonella: Cellular and Molecular Biology. 2nd ed. Vol. 1. Washington, DC: ASM Press; 1996. p. 612-636.
Han L et al. Characterization of beta-ketoacyl-acyl carrier protein synthase III from Streptomyces glaucescens and its role in initiation of fatty acid biosynthesis. J Bacteriol 180:4481-6 (1998) PMID:9721286
Choi KH et al. Identification and substrate specificity of beta -ketoacyl (acyl carrier protein) synthase III (mtFabH) from Mycobacterium tuberculosis. J Biol Chem 275:28201-7 (2000) PMID:10840036
Khandekar SS et al. Identification, substrate specificity, and inhibition of the Streptococcus pneumoniae beta-ketoacyl-acyl carrier protein synthase III (FabH). J Biol Chem 276:30024-30 (2001) PMID:11375394
Qiu X et al. Crystal structure and substrate specificity of the beta-ketoacyl-acyl carrier protein synthase III (FabH) from Staphylococcus aureus. Protein Sci 14:2087-94 (2005) PMID:15987898
Li Y et al. Alteration of the fatty acid profile of Streptomyces coelicolor by replacement of the initiation enzyme 3-ketoacyl acyl carrier protein synthase III (FabH). J Bacteriol 187:3795-9 (2005) PMID:15901703
